Receptor: ADRA1B
Organism: Homo sapiens
Protein name: Alpha-1B adrenergic receptor

Ligands in cell-cell communication lists:
DBH (Dopamine beta-hydroxylase): listed by HPMR (via LIANA), NicheNet v2
DBH+SLC18A1: listed by CellChatDB v2, OmniPath ligrecextra; Noradrenaline signalling; non-protein signaling; PMID 29733063
DBH+SLC18A2: listed by CellChatDB v2, OmniPath ligrecextra; Noradrenaline signalling; non-protein signaling; PMID 29733063
DBH+SLC6A2: listed by CellChatDB v2, OmniPath ligrecextra; Noradrenaline signalling; non-protein signaling; PMID 29733063
Epinephrine: listed by MEBOCOST, MetaLinksDB; metabolite receptor; metabolite activation
F2 (Prothrombin): listed by NicheNet v1, Qiao 2014; predicted
Norepinephrine: listed by MEBOCOST, MetaLinksDB; metabolite receptor; metabolite activation; metabolite binding; score 975
PNMT (Phenylethanolamine N-methyltransferase): listed by OmniPath ligrecextra, Pavlicev 2017
PNMT+SLC18A1: listed by CellChatDB v2, OmniPath ligrecextra; Adrenaline signalling; non-protein signaling; PMID 29733063
PNMT+SLC18A2: listed by CellChatDB v2, OmniPath ligrecextra; Adrenaline signalling; non-protein signaling; PMID 29733063
(-)-Morphine: listed by MetaLinksDB; metabolite binding; score 382
2-Arachidonyl Glycerol ether: listed by MetaLinksDB; metabolite binding; score 205
AGT (Angiotensinogen): listed by NicheNet v1; predicted
AVP (Vasopressin-neurophysin 2-copeptin): listed by NicheNet v1; predicted
Acepromazine: listed by MetaLinksDB; metabolite pred_bind; score 842; metabolite binding; metabolite inhibition
Acetaldehyde: listed by MetaLinksDB; metabolite binding; score 322
Acetylcholine: listed by MetaLinksDB; metabolite activation; score 921
Adenosine: listed by MetaLinksDB; metabolite binding; score 237
Adrenaline (made or released through PNMT+SLC18A1): listed by CellPhoneDB v5; Signaling by Adrenaline; ligand-receptor
Adrenaline (made or released through PNMT+SLC18A2): listed by CellPhoneDB v5; Signaling by Adrenaline; ligand-receptor
Alfentanil: listed by MetaLinksDB; metabolite binding; score 273
Amitriptyline: listed by MetaLinksDB; metabolite binding; score 966; metabolite inhibition
Amoxapine: listed by MetaLinksDB; metabolite binding; score 344
Amphetamine: listed by MetaLinksDB; metabolite binding; score 870; metabolite inhibition
Anandamide: listed by MetaLinksDB; metabolite binding; score 211
CCK (Cholecystokinin): listed by NicheNet v1; predicted
Carvedilol: listed by MetaLinksDB; metabolite binding; score 935; metabolite inhibition
Chlorpromazine: listed by MetaLinksDB; metabolite binding; score 976; metabolite inhibition
Ciprofloxacin: listed by MetaLinksDB; metabolite binding; score 282
Clenbuterol: listed by MetaLinksDB; metabolite binding; score 276
Cyclohexylamine: listed by MetaLinksDB; metabolite binding; score 307
D-Mannose: listed by MetaLinksDB; metabolite binding; score 322
Desipramine: listed by MetaLinksDB; metabolite binding; score 814
Dobutamine: listed by MetaLinksDB; metabolite binding; score 448
Dopamine: listed by MetaLinksDB; metabolite binding; score 470
Doxepin: listed by MetaLinksDB; metabolite binding; score 800; metabolite inhibition
EDN1 (Endothelin-1): listed by NicheNet v1; predicted
EDN2 (Endothelin-2): listed by NicheNet v1; predicted
EDN3 (Endothelin-3): listed by NicheNet v1; predicted
Epi (made or released through TH+DDC+DBH+PNMT+SLC18A1+SLC18A2): listed by NeuronChatDB; Neurotransmitter
Epinephrine (made or released through PNMT): listed by CellPhoneDB v5; Signaling by Epinephrine; ligand-receptor
GAST (Gastrin): listed by NicheNet v1; predicted
GCG (Pro-glucagon): listed by NicheNet v1; predicted
GHRL (Appetite-regulating hormone): listed by NicheNet v1; predicted
GNRH1 (Progonadoliberin-1): listed by NicheNet v1; predicted
GRP (Gastrin-releasing peptide): listed by NicheNet v1; predicted
Glycine: listed by MetaLinksDB; metabolite binding; score 382
Guanosine diphosphate: listed by MetaLinksDB; metabolite binding; score 900
HCRT (Hypocretin neuropeptide precursor): listed by NicheNet v1; predicted
Histamine: listed by MetaLinksDB; metabolite binding; score 935; metabolite activation
Maprotiline: listed by MetaLinksDB; metabolite binding; score 327
N-Desmethylvenlafaxine: listed by MetaLinksDB; metabolite binding; score 366
NE (made or released through TH+DDC+DBH+SLC18A1+SLC18A2): listed by NeuronChatDB; Neurotransmitter
NMB (Neuromedin-B): listed by NicheNet v1; predicted
NPFF (Pro-FMRFamide-related neuropeptide FF): listed by NicheNet v1; predicted
NTS (Neurotensin/neuromedin N): listed by NicheNet v1; predicted
Noradrenaline (made or released through DBH+SLC18A1): listed by CellPhoneDB v5; Signaling by Noradrenaline; ligand-receptor
Noradrenaline (made or released through DBH+SLC18A2): listed by CellPhoneDB v5; Signaling by Noradrenaline; ligand-receptor
Noradrenaline (made or released through DBH+SLC6A2): listed by CellPhoneDB v5; Signaling by Noradrenaline; ligand-receptor
Nortriptyline: listed by MetaLinksDB; metabolite binding; score 962; metabolite inhibition
OXT (Oxytocin-neurophysin 1 proprotein): listed by NicheNet v1; predicted
Oxymetazoline: listed by MetaLinksDB; metabolite binding; score 973; metabolite activation
PA(16:0/16:0): listed by MetaLinksDB; metabolite binding; score 322
PE(16:0/16:0): listed by MetaLinksDB; metabolite binding; score 322
PF4V1 (Platelet factor 4 variant): listed by Qiao 2014
PMCH (Pro-MCH): listed by NicheNet v1; predicted
PPBP (Platelet basic protein): listed by Qiao 2014
PROK1 (Prokineticin-1): listed by NicheNet v1; predicted
Palmitic acid: listed by MetaLinksDB; metabolite binding; score 945; metabolite activation
Polyoxyethylene 40 monostearate: listed by MetaLinksDB; metabolite binding; score 287
Prazosin: listed by MetaLinksDB; metabolite binding; score 999; metabolite inhibition
Prostaglandin E1: listed by MetaLinksDB; metabolite binding; score 271
Prostaglandin E2: listed by MetaLinksDB; metabolite binding; score 928
QRFP (Orexigenic neuropeptide QRFP): listed by NicheNet v1; predicted
Retinal: listed by MetaLinksDB; metabolite binding; score 322
SAA1 (Serum amyloid A-1 protein): listed by NicheNet v1; predicted
Serotonin: listed by MetaLinksDB; metabolite binding; score 928
TRH (Pro-thyrotropin-releasing hormone): listed by NicheNet v1; predicted
TTR (Transthyretin): listed by Qiao 2014
Tamsulosin: listed by MetaLinksDB; metabolite binding; score 994; metabolite inhibition
Thioproperazine: listed by MetaLinksDB; metabolite binding; score 850; metabolite inhibition
Thromboxane A2: listed by MetaLinksDB; metabolite inhibition; score 927
Thymidine: listed by MetaLinksDB; metabolite binding; score 205
Trazodone: listed by MetaLinksDB; metabolite binding; score 942; metabolite inhibition
Trehalose: listed by MetaLinksDB; metabolite binding; score 322
UTS2 (Urotensin-2): listed by NicheNet v1; predicted
UTS2B (Urotensin-2B): listed by NicheNet v1; predicted
Uridine 5'-diphosphate: listed by MetaLinksDB; metabolite binding; score 917
Valsartan: listed by MetaLinksDB; metabolite binding; score 417; metabolite activation
XCL1 (Lymphotactin): listed by NicheNet v1; predicted
XCL2 (Cytokine SCM-1 beta): listed by NicheNet v1; predicted
Xylometazoline: listed by MetaLinksDB; metabolite binding; score 830; metabolite activation
beta-Ionone: listed by MetaLinksDB; metabolite binding; score 322